bisphenol A bis(diphenylphosphate)
Danio rerio, Comparative Toxicogenomics Database, MeSH C000592166

Bisphenol A bis(diphenylphosphate) results in decreased expression of mRNA:
- adcy1a, akt1, amotl1, angptl4, apobec2b, cacna1ab, cacna1da, cxcr4a, f7, fbxo32, fgg, fosl1a, gipc1, grm5b, habp2, hgfa, junba, kdr, ltb4r2a, map3k2, MMP14, mmp2, mrtfba, notchl, nppa, pik3r1, pla2g12b, proca, prozb, rbp7a, slc4a3, smad5, tbx15, tm4sf5, tnni3k, urp2, vdrb, vegfaa, wnt5a, wnt6a, ythdf1 (PMID 37847870)

Bisphenol A bis(diphenylphosphate) results in increased expression of mRNA:
- alkbh5, dll4, fgf16, gins3, gp9, lmod1b, mapk15, mettl3, notch1a, prkcq, wnt3 (PMID 37847870)

Bisphenol A bis(diphenylphosphate) results in decreased methylation of gene:
- alkbh5 (PMID 37847870)

Bisphenol A bis(diphenylphosphate) affects the expression of mRNA:
- virma (PMID 37847870)

Bisphenol A bis(diphenylphosphate) affects the methylation of gene:
- virma (PMID 37847870)

Bisphenol A bis(diphenylphosphate) results in increased methylation of gene:
- ythdf1 (PMID 37847870)

Interactions in context:
- bisphenol A bis(diphenylphosphate) results in decreased expression of and affects the methylation of ANGPTL2A mRNA (PMID 37847870)
- bisphenol A bis(diphenylphosphate) results in decreased expression of and results in increased methylation of ANGPTL3 mRNA (PMID 37847870)
- bisphenol A bis(diphenylphosphate) results in decreased expression of and affects the methylation of ANGPTL4 mRNA (PMID 37847870)
- bisphenol A bis(diphenylphosphate) results in decreased expression of and affects the methylation of ANGPTL7 mRNA (PMID 37847870)
- bisphenol A bis(diphenylphosphate) results in decreased expression of and results in increased methylation of C1QTNF6B mRNA (PMID 37847870)
- bisphenol A bis(diphenylphosphate) results in decreased expression of and affects the methylation of C1QTNF9 mRNA (PMID 37847870)
- bisphenol A bis(diphenylphosphate) results in decreased expression of and affects the methylation of CACNA1AA mRNA (PMID 37847870)
- bisphenol A bis(diphenylphosphate) results in decreased expression of and results in increased methylation of CACNA1AB mRNA (PMID 37847870)
- bisphenol A bis(diphenylphosphate) results in decreased expression of and results in increased methylation of CACNA1DA mRNA (PMID 37847870)
- bisphenol A bis(diphenylphosphate) results in increased expression of and results in decreased methylation of CACNA1FB mRNA (PMID 37847870)
- bisphenol A bis(diphenylphosphate) results in decreased expression of and affects the methylation of CACNA1SB mRNA (PMID 37847870)
- bisphenol A bis(diphenylphosphate) results in decreased expression of and affects the methylation of EGFL6 mRNA (PMID 37847870)
- bisphenol A bis(diphenylphosphate) results in decreased expression of and results in increased methylation of EGFRA mRNA (PMID 37847870)
- bisphenol A bis(diphenylphosphate) results in decreased expression of and results in increased methylation of FGF12A mRNA (PMID 37847870)
- bisphenol A bis(diphenylphosphate) results in increased expression of and results in decreased methylation of FGF16 mRNA (PMID 37847870)
- bisphenol A bis(diphenylphosphate) results in increased expression of and results in decreased methylation of FGF18A mRNA (PMID 37847870)
- bisphenol A bis(diphenylphosphate) results in increased expression of and results in decreased methylation of FGF19 mRNA (PMID 37847870)
- bisphenol A bis(diphenylphosphate) results in decreased expression of and affects the methylation of FGF2 mRNA (PMID 37847870)
- bisphenol A bis(diphenylphosphate) results in increased expression of and results in decreased methylation of FGFR2 mRNA (PMID 37847870)
- bisphenol A bis(diphenylphosphate) results in decreased expression of and affects the methylation of FGFRL1B mRNA (PMID 37847870)
- bisphenol A bis(diphenylphosphate) results in increased expression of and results in decreased methylation of FLT4 mRNA (PMID 37847870)
- bisphenol A bis(diphenylphosphate) results in decreased expression of and affects the methylation of HBEGFA mRNA (PMID 37847870)
- bisphenol A bis(diphenylphosphate) results in decreased expression of and affects the methylation of HBEGFB mRNA (PMID 37847870)
- bisphenol A bis(diphenylphosphate) results in decreased expression of and affects the methylation of KDR mRNA (PMID 37847870)
- bisphenol A bis(diphenylphosphate) results in decreased expression of and results in increased methylation of KDRL mRNA (PMID 37847870)
- bisphenol A bis(diphenylphosphate) results in decreased expression of and affects the methylation of MMP13A mRNA (PMID 37847870)
- bisphenol A bis(diphenylphosphate) results in decreased expression of and results in increased methylation of MMP13A mRNA (PMID 37847870)
- bisphenol A bis(diphenylphosphate) results in decreased expression of and affects the methylation of MMP14A mRNA (PMID 37847870)
- bisphenol A bis(diphenylphosphate) results in decreased expression of and results in increased methylation of MMP14B mRNA (PMID 37847870)
- bisphenol A bis(diphenylphosphate) results in decreased expression of and results in increased methylation of MMP15A mRNA (PMID 37847870)
- bisphenol A bis(diphenylphosphate) results in decreased expression of and affects the methylation of MMP2 mRNA (PMID 37847870)
- bisphenol A bis(diphenylphosphate) results in decreased expression of and results in increased methylation of MMP24 mRNA (PMID 37847870)
- bisphenol A bis(diphenylphosphate) results in decreased expression of and affects the methylation of MMP30 mRNA (PMID 37847870)
- bisphenol A bis(diphenylphosphate) results in decreased expression of and affects the methylation of MMP9 mRNA (PMID 37847870)
- bisphenol A bis(diphenylphosphate) results in increased expression of and results in decreased methylation of NOTCH1A mRNA (PMID 37847870)
- bisphenol A bis(diphenylphosphate) results in decreased expression of and results in increased methylation of PDGFAA mRNA (PMID 37847870)
- bisphenol A bis(diphenylphosphate) results in decreased expression of and affects the methylation of PDGFRA mRNA (PMID 37847870)
- bisphenol A bis(diphenylphosphate) results in increased expression of and results in decreased methylation of SEMA3FB mRNA (PMID 37847870)
- bisphenol A bis(diphenylphosphate) results in increased expression of and results in decreased methylation of SEMA4AB mRNA (PMID 37847870)
- bisphenol A bis(diphenylphosphate) results in decreased expression of and affects the methylation of SEMA4BB mRNA (PMID 37847870)
- bisphenol A bis(diphenylphosphate) results in decreased expression of and results in increased methylation of SEMA4BB mRNA (PMID 37847870)
- bisphenol A bis(diphenylphosphate) results in decreased expression of and results in increased methylation of SEMA4E mRNA (PMID 37847870)
- bisphenol A bis(diphenylphosphate) results in decreased expression of and affects the methylation of SEMA5A mRNA (PMID 37847870)
- bisphenol A bis(diphenylphosphate) results in decreased expression of and affects the methylation of SEMA5BA mRNA (PMID 37847870)
- bisphenol A bis(diphenylphosphate) results in decreased expression of and results in increased methylation of SEMA5BB mRNA (PMID 37847870)
- bisphenol A bis(diphenylphosphate) results in decreased expression of and affects the methylation of TGFB1A mRNA (PMID 37847870)
- bisphenol A bis(diphenylphosphate) results in decreased expression of and affects the methylation of TGFB3 mRNA (PMID 37847870)
- bisphenol A bis(diphenylphosphate) results in decreased expression of and affects the methylation of TGFBI mRNA (PMID 37847870)
- bisphenol A bis(diphenylphosphate) results in decreased expression of and results in increased methylation of TGFBR2B mRNA (PMID 37847870)
- bisphenol A bis(diphenylphosphate) results in decreased expression of and affects the methylation of TNFRSF11A mRNA (PMID 37847870)
- bisphenol A bis(diphenylphosphate) results in decreased expression of and results in increased methylation of TNFRSF11B mRNA (PMID 37847870)
- bisphenol A bis(diphenylphosphate) results in decreased expression of and affects the methylation of TNFRSF1A mRNA (PMID 37847870)
- bisphenol A bis(diphenylphosphate) results in decreased expression of and affects the methylation of TNFRSF21 mRNA (PMID 37847870)
- bisphenol A bis(diphenylphosphate) results in decreased expression of and affects the methylation of TP53 mRNA (PMID 37847870)
- bisphenol A bis(diphenylphosphate) results in increased expression of and results in decreased methylation of TP53BP1 mRNA (PMID 37847870)
- bisphenol A bis(diphenylphosphate) results in increased expression of and results in decreased methylation of TP53BP2B mRNA (PMID 37847870)
- bisphenol A bis(diphenylphosphate) results in decreased expression of and affects the methylation of VEGFAB mRNA (PMID 37847870)

Effects on cell and tissue processes:
- bisphenol A bis(diphenylphosphate) results in decreased hatching, in Embryo, Nonmammalian (PMID 37847870)
- bisphenol A bis(diphenylphosphate) affects male gonad development, in Gonads (PMID 37847870)
- bisphenol A bis(diphenylphosphate) affects mRNA methylation, in Body Regions (PMID 37847870)
- [bisphenol A bis(diphenylphosphate) affects mRNA methylation] which affects the abundance of N-methyladenosine, in Body Regions (PMID 37847870)
- bisphenol A bis(diphenylphosphate) affects vasculature development, in Blood Vessels (PMID 37847870)
